Signalling pathways in magnetoreception involving ErCry4 and its hypothetical interaction partners
Protein-protein interaction of the putative magnetoreceptor cryptochrome 4 expressed in the avian retina. Haijia Wu, et al. Sci Rep. 2020;10:7364. PMC7193638, F7

Potential signalling pathways in magnetoreception involving ErCry4 and its hypothetical interaction partners. (A, left scheme) ErCry4 might form a complex with long-wavelength-sensitive opsin triggering activation of G protein (Gtα)-mediated phototransduction. Alternatively, interactions between ErCry4 and Gtα could also lead to activation of downstream signalling proteins not involving opsin (A, right scheme). The downstream events could be part of the classical phototransduction pathway leading to closure of cyclic nucleotide-gated (CNG) channels via hydrolysis of cGMP. However, an unknown pathway leading to an unknown cell response could be involved. Both Gtα and Gtγ are attached to membranes by lipid anchors. Thus, they might anchor ErCry4 to the surface of the disk membrane. The seven-transmembrane receptor opsin could also serve as a membrane anchor for ErCry4. (B) A potential complex involving ErCry4 and the voltage-gated potassium channel subunit Kv8.2, which is the modifying subunit in a heteromeric K+-channel, could directly affect the membrane potential of the cell. (C) Putative interaction of ErCry4 with RBP and the retinal photoisomerase RGR that catalyzes the transformation of all-trans-retinal to 11-cis-retinal.
